Type: protein
Organism: Homo sapiens

Targets:
- [this protein] up-regulates AR by binding. PMID 18829551
- [this protein] up-regulates HDAC1 by binding. PMID 17369852
- [this protein] up-regulates the activity of Microprocessor complex (complex) by binding. PMID 34936874
- [this protein] up-regulates RUNX2 by binding. PMID 17960593
- [this protein] up-regulates TP53 by binding. PMID 15660129
- [this protein] is a component of RNA helicases [this protein]/DDX17 (complex). PMID 17011493
- [this protein] up-regulates the quantity of mir-10b (microRNA) by post transcriptional regulation. PMID 34936874

Regulator: DDX5
Identifier: P17844
Protein name: Probable ATP-dependent RNA helicase DDX5